diosbulbin B
Mus musculus, Comparative Toxicogenomics Database, MeSH C569454

Diosbulbin B results in increased expression of mRNA:
- Mir101a, Mir122, Mir125b-2, Mir132, Mir1902, Mir192, Mir1936, Mir193a, Mir194-1, Mir1963, Mir200a, Mir3064, Mir3070b, Mir3093, Mir3094, Mir3110, Mir32, Mir3470b, Mir3472, Mir34a, Mir365-1, Mir374b, Mir380, Mir429, Mir452, Mir5099, Mir5121, Mir5136, Mir5620, Mir667, Mir674, Mir802, Mir96, Mirlet7a-1 (PMID 28844483)
- Abcc4, Btg2, Cxcl2, Mmp2, Pdgfa, Pdgfra, Pik3r3, Tgfa, Tgfb2, Tgfb3, Vdr, Yy1, Yy2 (PMID 39368342)
- Acta2, Cdh1, Col1a1, Col1a2, Col3a1, Fn1, Icam1, Il6, S100a4, Tgfb1, Tnf, Vim (PMID 30401638)
- Mir186, Mir211, Mir2137, Mir223, Mir302c, Mir378a, Mir541, Mir677, Mir710, Mir770 (PMID 30145177)
- Acaca, Cyp3a11, Fasn, G6pc1, Pklr, Pygl, Slc2a2 (PMID 32148032)

Diosbulbin B results in decreased expression of mRNA:
- Abcc2, Abcc3, Acot2, Cd36, Cpt1a, Cpt2, Cyp27a1, Cyp7a1, Cyp8b1, Eno1, Fabp3, Gapdh, Hk2, Idh2, Mdh2, Nr0b2, Nr1h4, Nr5a2, Pck1, Pdhb, Pfkl, Ppara, Sdha, Slc10a1, Ucp3 (PMID 32148032)
- Cdk1, Mir1231, Mir1298, Mir187, Mir208a, Mir3073b, Mir3075, Mir3103, Mir3110, Mir363, Mir452, Mir665 (PMID 30145177)
- Abcb11, Baat, Cebpg, Cyp2e1, Sirt3, Thrb, Ugt2b1, Vegfa (PMID 39368342)
- Mir301b (PMID 28844483)

Diosbulbin B results in decreased activity of protein:
- Cpt1a, Cs, Cyp7a1, Fabp3 (PMID 32148032)
- Cat, Sod1, Sod2 (PMID 24107456)

Diosbulbin B results in increased expression of protein:
- Acta2, Icam1, Nos2, S100a4, Vim (PMID 30401638)
- Yy1 (PMID 39368342)

Diosbulbin B results in decreased expression of protein:
- Abcb11, Abcc2, Nr1h4 (PMID 39368342)
- Cdk1 (PMID 30145177)

Diosbulbin B results in decreased expression of:
- Cat, Sod1 (PMID 24107456)

Diosbulbin B results in increased activity of protein:
- Gpt (PMID 24107456)
- Mpo (PMID 36807597)

Diosbulbin B affects the localization of protein:
- Rela (PMID 30401638)

Interactions in context:
- Glycyrrhetinic Acid inhibits the reaction [diosbulbin B results in increased activity of GPT protein] (PMID 36807597)
- Glycyrrhizic Acid inhibits the reaction [diosbulbin B results in increased activity of GPT protein] (PMID 37794747)
- Glycyrrhetinic Acid inhibits the reaction [diosbulbin B results in increased activity of MPO protein] (PMID 36807597)
- Glycyrrhizic Acid inhibits the reaction [diosbulbin B results in increased activity of MPO protein] (PMID 37794747)
- diosbulbin B results in decreased expression of and results in increased phosphorylation of NFKBIB protein (PMID 30401638)

Effects on cell and tissue processes:
- diosbulbin B results in increased alkaline phosphatase activity, in Liver (PMID 24107456)
- diosbulbin B results in increased alkaline phosphatase activity, in Serum (PMID 30145177)
- diosbulbin B results in decreased ATP hydrolysis activity, in Hepatocytes, Cytosol (PMID 32148032)
- diosbulbin B results in decreased ATP hydrolysis activity, in Hepatocytes, Mitochondria (PMID 32148032)
- diosbulbin B results in increased bile acid biosynthetic process, in Serum (PMID 30145177)
- diosbulbin B results in increased collagen biosynthetic process, in Liver (PMID 30401638)
- diosbulbin B affects gluconeogenesis, in Liver (PMID 32148032)
- diosbulbin B affects gluconeogenesis, in Blood (PMID 32148032)
- [diosbulbin B affects gluconeogenesis] which results in decreased abundance of Glucose, in Blood (PMID 32148032)
- [diosbulbin B affects gluconeogenesis] which results in increased abundance of Glucose, in Liver (PMID 32148032)
- diosbulbin B results in increased glucose transmembrane transport, in Liver (PMID 32148032)
- diosbulbin B results in decreased glutathione biosynthetic process, in Liver (PMID 24107456)
- diosbulbin B affects glutathione metabolic process, in Liver (PMID 25851819, 36807597, 37794747)
- [diosbulbin B affects glutathione metabolic process] which results in decreased abundance of Glutathione, in Liver (PMID 25851819, 36807597, 37794747)
- Glycyrrhetinic Acid inhibits the reaction [[diosbulbin B affects glutathione metabolic process] which results in decreased abundance of Glutathione], in Liver (PMID 36807597)
- Glycyrrhizic Acid inhibits the reaction [[diosbulbin B affects glutathione metabolic process] which results in decreased abundance of Glutathione], in Liver (PMID 37794747)
- Ketoconazole inhibits the reaction [diosbulbin B affects glutathione metabolic process], in Liver (PMID 25851819)
- Ketoconazole inhibits the reaction [[diosbulbin B affects glutathione metabolic process] which results in decreased abundance of Glutathione], in Liver (PMID 25851819)
- diosbulbin B results in decreased glutathione peroxidase activity, in Liver (PMID 24107456)
- diosbulbin B results in decreased glutathione transferase activity, in Liver (PMID 24107456)
- diosbulbin B results in decreased glycolytic process, in Liver (PMID 32148032)
- diosbulbin B results in increased hepatic stellate cell activation, in Liver (PMID 30401638)
- diosbulbin B results in increased lactate dehydrogenase activity, in Liver (PMID 32148032)
- [diosbulbin B results in increased response to chemical] which results in increased lactate dehydrogenase activity, in Liver (PMID 32148032)
- diosbulbin B results in increased L-aspartate:2-oxoglutarate aminotransferase activity, in Serum (PMID 30145177, 30401638, 36807597)
- Glycyrrhetinic Acid inhibits the reaction [diosbulbin B results in increased L-aspartate:2-oxoglutarate aminotransferase activity], in Serum (PMID 36807597)
- Glycyrrhizic Acid inhibits the reaction [diosbulbin B results in increased L-aspartate:2-oxoglutarate aminotransferase activity], in Serum (PMID 37794747)
- diosbulbin B results in increased leukocyte migration involved in inflammatory response, in Liver (PMID 36807597, 37794747)
- Glycyrrhetinic Acid inhibits the reaction [diosbulbin B results in increased leukocyte migration involved in inflammatory response], in Liver (PMID 36807597)
- Glycyrrhizic Acid inhibits the reaction [diosbulbin B results in increased leukocyte migration involved in inflammatory response], in Liver (PMID 37794747)
- diosbulbin B results in increased lipid oxidation, in Liver (PMID 36807597, 37794747)
- [diosbulbin B results in increased lipid oxidation] which results in increased abundance of Malondialdehyde, in Liver (PMID 36807597, 37794747)
- diosbulbin B results in increased necrotic cell death, in Liver, Hepatocytes (PMID 30401638)
- diosbulbin B results in increased necrotic cell death, in Hepatocytes (PMID 32148032)
- diosbulbin B results in increased necrotic cell death, in Liver (PMID 36807597, 37794747)
- Glycyrrhetinic Acid inhibits the reaction [diosbulbin B results in increased necrotic cell death], in Liver (PMID 36807597)
- Glycyrrhizic Acid inhibits the reaction [diosbulbin B results in increased necrotic cell death], in Liver (PMID 37794747)
- diosbulbin B results in increased positive regulation of cell death, in NIH 3T3 Cells (PMID 27836570)
- diosbulbin B results in decreased P-type sodium:potassium-exchanging transporter activity, in Hepatocytes, Cytosol (PMID 32148032)
- diosbulbin B results in decreased P-type sodium:potassium-exchanging transporter activity, in Hepatocytes, Mitochondria (PMID 32148032)
- diosbulbin B results in increased reactive oxygen species metabolic process, in Liver (PMID 24107456)
- diosbulbin B results in increased response to chemical, in Liver (PMID 32148032)
- diosbulbin B results in increased response to chemical, in Plasma (PMID 32148032)
- [diosbulbin B results in increased response to chemical] which affects the abundance of Docosahexaenoic Acids, in Plasma (PMID 32148032)
- [diosbulbin B results in increased response to chemical] which affects the abundance of Palmitic Acid, in Plasma (PMID 32148032)
- [diosbulbin B results in increased response to chemical] which affects the abundance of Pyruvic Acid, in Liver (PMID 32148032)
- [diosbulbin B results in increased response to chemical] which affects the abundance of stearic acid, in Plasma (PMID 32148032)
- [diosbulbin B results in increased response to chemical] which results in decreased abundance of allysine, in Liver (PMID 32148032)
- [diosbulbin B results in increased response to chemical] which results in decreased abundance of Arachidonic Acid, in Liver (PMID 32148032)
- [diosbulbin B results in increased response to chemical] which results in decreased abundance of Citric Acid, in Liver (PMID 32148032)
- [diosbulbin B results in increased response to chemical] which results in decreased abundance of Citric Acid, in Plasma (PMID 32148032)
- [diosbulbin B results in increased response to chemical] which results in decreased abundance of Deoxycholic Acid, in Plasma (PMID 32148032)
- [diosbulbin B results in increased response to chemical] which results in decreased abundance of Docosahexaenoic Acids, in Liver (PMID 32148032)
- [diosbulbin B results in increased response to chemical] which results in decreased abundance of Eicosapentaenoic Acid, in Plasma (PMID 32148032)
- [diosbulbin B results in increased response to chemical] which results in decreased abundance of Glucose, in Blood (PMID 32148032)
- [diosbulbin B results in increased response to chemical] which results in decreased abundance of Glutamic Acid, in Liver (PMID 32148032)
- [diosbulbin B results in increased response to chemical] which results in decreased abundance of Hypoxanthine, in Liver (PMID 32148032)
- [diosbulbin B results in increased response to chemical] which results in decreased abundance of Ketoglutaric Acids, in Liver (PMID 32148032)
- [diosbulbin B results in increased response to chemical] which results in decreased abundance of Leucine, in Liver (PMID 32148032)
- [diosbulbin B results in increased response to chemical] which results in decreased abundance of Linoleic Acid, in Liver (PMID 32148032)
- [diosbulbin B results in increased response to chemical] which results in decreased abundance of Lysine, in Liver (PMID 32148032)
- [diosbulbin B results in increased response to chemical] which results in decreased abundance of Methionine, in Liver (PMID 32148032)
- [diosbulbin B results in increased response to chemical] which results in decreased abundance of Oleic Acid, in Liver (PMID 32148032)
- [diosbulbin B results in increased response to chemical] which results in decreased abundance of Palmitic Acid, in Liver (PMID 32148032)
- [diosbulbin B results in increased response to chemical] which results in decreased abundance of Proline, in Liver (PMID 32148032)
- [diosbulbin B results in increased response to chemical] which results in decreased abundance of stearic acid, in Liver (PMID 32148032)
- [diosbulbin B results in increased response to chemical] which results in decreased abundance of Succinic Acid, in Liver (PMID 32148032)
- [diosbulbin B results in increased response to chemical] which results in decreased abundance of Taurine, in Liver (PMID 32148032)
- [diosbulbin B results in increased response to chemical] which results in decreased abundance of Tyrosine, in Liver (PMID 32148032)
- [diosbulbin B results in increased response to chemical] which results in decreased abundance of Ursodeoxycholic Acid, in Liver (PMID 32148032)
- [diosbulbin B results in increased response to chemical] which results in increased abundance of Adenine, in Liver (PMID 32148032)
- [diosbulbin B results in increased response to chemical] which results in increased abundance of Arachidonic Acid, in Plasma (PMID 32148032)
- [diosbulbin B results in increased response to chemical] which results in increased abundance of Cholic Acid, in Plasma (PMID 32148032)
- [diosbulbin B results in increased response to chemical] which results in increased abundance of Cholic Acid, in Liver (PMID 32148032)
- [diosbulbin B results in increased response to chemical] which results in increased abundance of Eicosapentaenoic Acid, in Plasma (PMID 32148032)
- [diosbulbin B results in increased response to chemical] which results in increased abundance of Glucose, in Liver (PMID 32148032)
- [diosbulbin B results in increased response to chemical] which results in increased abundance of Glycodeoxycholic Acid, in Plasma (PMID 32148032)
- [diosbulbin B results in increased response to chemical] which results in increased abundance of Histamine, in Liver (PMID 32148032)
- [diosbulbin B results in increased response to chemical] which results in increased abundance of Lactic Acid, in Liver (PMID 32148032)
- [diosbulbin B results in increased response to chemical] which results in increased abundance of Lactic Acid, in Plasma (PMID 32148032)
- [diosbulbin B results in increased response to chemical] which results in increased abundance of Linoleic Acid, in Plasma (PMID 32148032)
- [diosbulbin B results in increased response to chemical] which results in increased abundance of malic acid, in Liver (PMID 32148032)
- [diosbulbin B results in increased response to chemical] which results in increased abundance of Neuraminic Acids, in Liver (PMID 32148032)
- [diosbulbin B results in increased response to chemical] which results in increased abundance of Oleic Acid, in Plasma (PMID 32148032)
- [diosbulbin B results in increased response to chemical] which results in increased abundance of oleylamide, in Liver (PMID 32148032)
- [diosbulbin B results in increased response to chemical] which results in increased abundance of Phenylalanine, in Liver (PMID 32148032)
- [diosbulbin B results in increased response to chemical] which results in increased abundance of phytosphingosine, in Liver (PMID 32148032)
- [diosbulbin B results in increased response to chemical] which results in increased abundance of safingol, in Liver (PMID 32148032)
- [diosbulbin B results in increased response to chemical] which results in increased abundance of Taurocholic Acid, in Liver (PMID 32148032)
- [diosbulbin B results in increased response to chemical] which results in increased abundance of Taurocholic Acid, in Plasma (PMID 32148032)
- [diosbulbin B results in increased response to chemical] which results in increased abundance of Ursodeoxycholic Acid, in Plasma (PMID 32148032)
- [diosbulbin B results in increased response to chemical] which results in increased abundance of Valine, in Liver (PMID 32148032)
